MNXR180161: TR_met104_c_m

Reaction: acrylate (MNXM728199) [side 1] = acrylate (MNXM728199) [side 2]
Mass and charge balanced. Transport between compartments.

The same reaction in each source database:
- ModelSEED rxn32437 (TR_met104_c_m): Acrylate [inside] = Acrylate [outside]
